A human signalling or metabolic network element (an asterisk marks a variant)

Definition
LANA -> RB1 // E2F

Steps
Step 1: LANA (vLANA) acts upstream of RB1.
Step 2: RB1 has lost its interaction with E2F (E2F1, E2F2, E2F3).

Perturbants
K21664 (LANA)  vLANA; KSHV latency-associated nuclear antigen

Genes
RB1; RB transcriptional corepressor 1 (GeneID 5925)
E2F1; E2F transcription factor 1 (GeneID 1869)
E2F2; E2F transcription factor 2 (GeneID 1870)
E2F3; E2F transcription factor 3 (GeneID 1871)

This network is KSHV LANA to cell cycle G1/S.
KEGG network element N00170, Homo sapiens
Type: Pathogen

Network maps
Cell cycle (cancer) (nt06230)
Kaposi sarcoma-associated herpesvirus (KSHV) (nt06164)

Pathways
Kaposi sarcoma-associated herpesvirus infection (hsa05167)

Diseases
Kaposi sarcoma (H00041)

References
Schulz TF. Kaposi's sarcoma-associated herpesvirus (human herpesvirus 8): epidemiology and pathogenesis. J Antimicrob Chemother 45 Suppl T3:15-27 (2000) doi:10.1093/jac/45.suppl_4.15
Cai Q et al. Molecular biology of Kaposi's sarcoma-associated herpesvirus and related oncogenesis. Adv Virus Res 78:87-142 (2010) doi:10.1016/B978-0-12-385032-4.00003-3
Direkze S and Laman H. Regulation of growth signalling and cell cycle by Kaposi's sarcoma-associated herpesvirus genes. Int J Exp Pathol 85:305-19 (2004) doi:10.1111/j.0959-9673.2004.00407.x
Mesri EA et al. Kaposi's sarcoma and its associated herpesvirus. Nat Rev Cancer 10:707-19 (2010) doi:10.1038/nrc2888
